Ccnb1: innate immunity interactions
Curated in InnateDB. Organism: Mus musculus.

- Rela physically associates with Ccnb1 promoter (physical association). chromatin immunoprecipitation assay, B cell, bone marrow, PMID 25362179
- Relb physically associates with Ccnb1 promoter (physical association). chromatin immunoprecipitation assay, B cell, bone marrow, PMID 25362179